Massive Tremor
Organism: Homo sapiens
Source: DisGeNet, disease

Members (9):
ACHE, ADORA2A, ADRB2, ATP7A, CHRM4, CYP2D6, HTR1A, SCN8A, TRH